Pathway: (R)-pantothenate biosynthesis
Organism: Escherichia coli (strain ATCC 8739 / DSM 1576 / NBRC 3972 / NCIMB 8545 / WDCM 00012 / Crooks)

Class: Cofactor biosynthesis

Sub-pathway: (R)-pantoate from 3-methyl-2-oxobutanoate
Step 1 of 2: 3-methyl-2-oxobutanoate hydroxymethyltransferase, gene panB (EcolC_3525), UniProt B1IQK6, EC 2.1.2.11
  (6R)-5,10-methylene-5,6,7,8-tetrahydrofolate + 3-methyl-2-oxobutanoate + H2O = 2-dehydropantoate + (6S)-5,6,7,8-tetrahydrofolate [RHEA:11824]
  Cofactors: Mg(2+)
  Location: Cytoplasm
  Evidence for the pathway: by sequence model

Sub-pathway: beta-alanine from L-aspartate
Step 1 of 1: Aspartate 1-decarboxylase, gene panD (EcolC_3528), UniProt B1IQK9, EC 4.1.1.11
  L-aspartate + H(+) = beta-alanine + CO2 [RHEA:19497]
  Cofactors: pyruvate
  Location: Cytoplasm
  Evidence for the pathway: by sequence model

Sub-pathway: (R)-pantothenate from (R)-pantoate and beta-alanine
Step 1 of 1: Pantothenate synthetase, gene panC (EcolC_3526), UniProt B1IQK7, EC 6.3.2.1
  (R)-pantoate + beta-alanine + ATP = (R)-pantothenate + AMP + diphosphate + H(+) [RHEA:10912]
  Location: Cytoplasm
  Evidence for the pathway: by sequence model
